Regulon: UxuR regulon
Species: Bacteroides plebeius DSM 17135
Database: RegPrecise 3
Biological process: Glucuronate utilization
Effector: Glucuronate
Regulator family: LacI
Regulator locus tag: BACPLE_03706
Regulog: UxuR - Bacteroidaceae
Regulator type: Transcription factor
Regulation mode: repressor
Size: 3 genes in 1 operons
Method: comparative genomics reconstruction; positions are relative to the first gene's start codon

Regulated operons:
- uxuR-uxuB-uxuA. Site: TGCGTGTTCGCACACACG at -35 (score 5.6). Genes: uxuR (BACPLE_03706): Predicted transcriptional regulator for glucuronate catabolism, LacI family; uxuB (BACPLE_03707): D-mannonate oxidoreductase (EC 1.1.1.57); uxuA (BACPLE_03708): Mannonate dehydratase (EC 4.2.1.8).
